Curated chemical-gene interactions, Comparative Toxicogenomics Database
Organism: Mus musculus

Effects on cell and tissue processes:
- the compound inhibits the reaction [Lidocaine results in decreased axo-dendritic transport], in Ganglia, Spinal, Neurons, Cells, Cultured (PMID 18791189)

Compound: ziconotide (MeSH C078452)
